Relations of Homo sapiens PRPS1 in HumanCyc, through Pathway Commons
The pairs below are inferred automatically from reactions and complexes. Any citations are for those, not for the pair itself.

PRPS1 catalyses a step that follows the step catalysed by NUDT5 [PMID 4328836, 8253776, 10567213, 10722730, 12717453, 17052728 and 4 more]; PGM2 [PMID 4328836, 8253776, 17804405]; RPIA [PMID 4328836, 8253776, 14988808].
PRPS1 catalyses a step that precedes the step catalysed by AK1 [PMID 8253776]; AK2 [PMID 4328836, 5484814, 6182143, 8253776]; AK3 [PMID 8253776]; AK4 [PMID 8253776]; AK5 [PMID 8253776, 9434148, 10215863]; AK7 [PMID 8253776]; AK8 [PMID 8253776]; AMPD1 [PMID 1400401, 1429593, 2345176, 4328836, 8253776, 9857047]; AMPD2 [PMID 1400401, 1429593, 2345176, 4328836, 7646062, 8253776 and 2 more]; AMPD3 [PMID 1400401, 1429593, 2345176, 4328836, 8253776, 9857047]; APRT [PMID 457664, 865583, 1746557, 3343350, 4328836, 7056730 and 6 more]; HPRT1 [PMID 1282899, 2738157, 3008106, 4328836, 5767308, 6093778 and 6 more]; NAMPT [PMID 4328836, 8253776, 8289818, 16783377]; NAPRT [PMID 4328836, 4349867, 8253776, 13563527, 17604275]; NT5C1A [PMID 8253776, 8967393, 11133996]; NT5C1B [PMID 4328836, 8253776, 11690631, 12750059]; NT5C2 [PMID 8253776, 11133996]; NT5C3A [PMID 8253776]; NT5E [PMID 8253776]; PPAT [PMID 762062, 4328836, 4348202, 4726295, 8106516, 8253776 and 3 more]; QPRT [PMID 4328836, 8253776, 9473669, 17868694]; UMPS [PMID 4328836, 6893554, 8253776, 8631878, 9042911, 18184586].